Cln3 (MGI:MGI:107537)
GO-CAM causal activity model. Organism: Mus musculus.

Annotated activities:
- Cln3 has calcium-dependent protein binding; input Kcnip3 [physical interaction: PMID 17189291]
- Cln3 acts causally upstream of or within lysosome organization (occurs in granule cell; occurs in cerebellum) [mutant phenotype: PMID 15588329]
- Cln3 acts causally upstream of or within endocytosis (occurs in brain microvascular endothelial cell) [mutant phenotype: PMID 24792215]
- Cln3 acts causally upstream of or within actin cytoskeleton organization (occurs in brain microvascular endothelial cell) [mutant phenotype: PMID 24792215]
- Cln3 acts causally upstream of or within associative learning [mutant phenotype: PMID 15885820]
- Cln3 acts causally upstream of or within autophagosome maturation (occurs in cerebellum) [mutant phenotype: PMID 16714284]
- Cln3 acts causally upstream of or within macroautophagy (occurs in pyramidal neuron; occurs in hippocampus CA3) [mutant phenotype: PMID 16714284]
- Cln3 acts causally upstream of or within obsolete neurotransmitter metabolic process (occurs in cerebellum) [mutant phenotype: PMID 16239221]
- Cln3 acts causally upstream of or within negative regulation of catalytic activity (input Acp2) [mutant phenotype: PMID 17868323]
- Cln3 acts causally upstream of or within regulation of filopodium assembly [mutant phenotype: PMID 24792215]
- Cln3 acts causally upstream of or within regulation of gene expression [sequence orthology: PMID 17868323]
- Cln3 acts causally upstream of or within protein processing (occurs in granule cell; occurs in cerebellum) [mutant phenotype: PMID 15588329]
- Cln3 acts causally upstream of or within protein localization to membrane (occurs in brain microvascular endothelial cell; primary input Limk1) [mutant phenotype: PMID 24792215]
- Cln3 acts causally upstream of or within cell migration (results in movement of brain microvascular endothelial cell) [mutant phenotype: PMID 24792215]
- Cln3 acts causally upstream of or within membrane organization (occurs in granule cell; occurs in cerebellum) [mutant phenotype: PMID 15588329]
- Cln3 acts causally upstream of or within regulation of cytosolic calcium ion concentration [direct assay: PMID 17189291]
- Cln3 acts causally upstream of or within macroautophagy (occurs in Purkinje cell; occurs in cerebellum) [mutant phenotype: PMID 16714284]
- Cln3 acts causally upstream of or within lysosome organization (occurs in cerebral cortex) [mutant phenotype: PMID 10440905]
- Cln3 acts causally upstream of or within positive regulation of protein phosphorylation [mutant phenotype: PMID 24792215]
- Cln3 acts causally upstream of or within negative regulation of proteolysis [mutant phenotype: PMID 10527801]
- Cln3 acts causally upstream of or within protein localization to plasma membrane (occurs in brain microvascular endothelial cell; primary input Arhgap21) [mutant phenotype: PMID 24792215]
- Cln3 acts causally upstream of or within neuromuscular process controlling balance [mutant phenotype: PMID 16483786]
- Cln3 acts causally upstream of or within lysosome organization (occurs in brain) [mutant phenotype: PMID 10191119]
- Cln3 acts causally upstream of or within lysosome organization (occurs in CNS neuron (sensu Vertebrata); occurs in brain) [mutant phenotype: PMID 10527801]
- Cln3 acts causally upstream of or within amino acid transport (occurs in optic nerve) [mutant phenotype: PMID 16412658]
- Cln3 acts causally upstream of or within ionotropic glutamate receptor signaling pathway (occurs in cerebellum; occurs in granule cell) [mutant phenotype: PMID 16483786]
- Cln3 acts causally upstream of or within action potential (occurs in optic nerve) [mutant phenotype: PMID 16412658]
- Cln3 acts causally upstream of or within negative regulation of neuron apoptotic process [direct assay: PMID 17189291]
- Cln3 acts causally upstream of or within obsolete neurotransmitter metabolic process (occurs in cerebral cortex) [mutant phenotype: PMID 16239221]
- Cln3 acts causally upstream of or within macroautophagy (occurs in pyramidal neuron; occurs in hippocampus CA2) [mutant phenotype: PMID 16714284]
- Cln3 has protein binding; input Kcnip3 [physical interaction: PMID 17189291]
Other statements:
- Cln3 (located in autophagosome (part of liver)) [direct assay: PMID 16714284]
- Cln3 (located in cytoplasmic vesicle) [direct assay: PMID 17189291]
- Cln3 (located in early endosome (part of granule cell; part of cerebellum)) [direct assay: PMID 15588329]
- Cln3 (located in late endosome (part of granule cell; part of cerebellum)) [direct assay: PMID 15588329]
- Cln3 (located in lysosome (part of granule cell; part of cerebellum)) [direct assay: PMID 15588329]
- Cln3 (located in lysosome (part of liver)) [direct assay: PMID 16714284]